Olfr341 (MGI:MGI:3030175)
GO-CAM causal activity model. Organism: Mus musculus.

Annotated activities:
- Or1j13 acts causally upstream of or within G protein-coupled receptor signaling pathway [PMID 14611657]
- Or1j13 acts causally upstream of or within sensory perception of smell [PMID 14611657]
- Or1j13 has olfactory receptor activity [PMID 14611657]
Other statements:
- Or1j13 (located in membrane) [PMID 14611657]